Phosphonoalanine (cpd03378) in ModelSEED biochemistry

formula C3H7NO5P, charge -1, mass 167.0; SMILES [NH3+]C(CP(=O)([O-])O)C(=O)[O-]; InChIKey LBTABPSJONFLPO-UHFFFAOYSA-M

Synonyms: 2-Amino-3-phosphonopropanoate; 2-amino-3-phosphonopropanoate; 2-amino-3-phosphonopropionate; 3-phosphonoalanine; DL-2-amino-3-phosphonopropanoate; DL-2-amino-3-phosphonoproprionate

KEGG C05672; MetaCyc CPD0-1615; BiGG 2a3pp

Formed in:
- L-Glutamate + 3-Phosphonopyruvate <=> 2-Oxoglutarate + Phosphonoalanine (rxn02844, EC 2.6.1.-)
Consumed in:
- Phosphonoalanine => 3-Phosphonopyruvate (rxn02846)
- H+ + Phosphonoalanine => CO2 + Ciliatine (rxn02960)
- Phosphonoalanine + N-Acetyl-L-2-amino-6-oxopimelate reduced <=> 3-Phosphonopyruvate + N-acetyl-LL-2,6-diaminopimelate (rxn10866)